WWTR1 (WW domain containing transcription regulator 1)
Homo sapiens, PhosphoSitePlus regulatory sites

Protein type: Oncoprotein; Transcription, coactivator/corepressor
UniProt: Q9GZV5

Modified sites with a known effect (11):
- S89 phosphorylation: AQHVRSHsSPASLQL | function: protein degradation; molecular association, regulation; intracellular localization; activity, inhibited | process: carcinogenesis, induced; carcinogenesis, inhibited; cell growth, inhibited; transcription, induced; cell motility, inhibited; transcription, altered; cell growth, induced; apoptosis, inhibited; transcription, inhibited | protein binding: 14-3-3 beta (induced); NEK8 (disrupted) | PMID 20412773; 22078877; 23026745; 26375055; 33086783; 33545120; 34465890; 34859820; 36077517; 37155846; 37337213; 37934103
- S90 phosphorylation: QHVRSHSsPASLQLG | function: protein degradation; activity, inhibited | process: carcinogenesis, inhibited; cell growth, inhibited; cell motility, inhibited; transcription, inhibited | PMID 26183396; 26375055
- S93 phosphorylation: RSHSSPAsLQLGTGA | function: molecular association, regulation; intracellular localization | protein binding: 14-3-3 beta (disrupted) | PMID 33086783
- S105 phosphorylation: TGAGAAGsPAQQHAH | function: protein degradation; activity, inhibited | process: carcinogenesis, inhibited; cell growth, inhibited; cell motility, inhibited; transcription, inhibited | PMID 26183396; 26375055
- T175 phosphorylation: LHPAVSStPVPQRSM | function: protein degradation | PMID 26183396
- T285 phosphorylation: AVNPPTMtPDMRSIT | function: protein degradation | PMID 26183396
- Y305 phosphorylation: PFLNGGPyHSREQST | function: intracellular localization | process: carcinogenesis, induced; cell growth, induced; apoptosis, inhibited; transcription, induced | PMID 35041461
- S311 phosphorylation: PYHSREQsTDSGLGL | function: protein degradation; ubiquitination | process: carcinogenesis, induced; cell growth, induced; apoptosis, inhibited; transcription, inhibited | PMID 22078877; 37934103
- Y321 phosphorylation: SGLGLGCySVPTTPE | function: intracellular localization | process: carcinogenesis, altered; transcription, induced; signaling pathway regulation | note: TAZ target genes transcription and drives lung cancer brain metastases | PMID 31825826
- T326 phosphorylation: GCYSVPTtPEDFLSN | function: protein degradation; activity, inhibited | process: carcinogenesis, inhibited; cell growth, inhibited; cell motility, inhibited; transcription, inhibited | PMID 26183396; 26375055
- T346 phosphorylation: TGENAGQtPMNINPQ | function: protein degradation; activity, inhibited | process: carcinogenesis, inhibited; cell growth, inhibited; cell motility, inhibited; transcription, inhibited | PMID 26183396; 26375055
